MOB1 (SGD:S000001368)
GO-CAM causal activity model. Organism: Saccharomyces cerevisiae S288C.

Annotated activities:
- MOB1 has kinase regulator activity; input DBF2 [direct assay: PMID 11404483]
- MOB1 acts in regulation of exit from mitosis [mutant phenotype: PMID 9436989]
- MOB1 acts in mitotic cytokinesis [mutant phenotype: PMID 11564880]
- MOB1 has zinc ion binding [automatically integrated combinatorial: PMID 30358795]
Other statements:
- MOB1 (located in cellular bud neck (existence overlaps mitotic cytokinesis)) [direct assay: PMID 11564880]
- MOB1 (located in cellular bud neck) [direct assay: PMID 11434459]
- MOB1 (located in cytoplasm) [high throughput direct assay: PMID 22842922]
- MOB1 (located in mitotic spindle pole body (existence overlaps mitotic anaphase)) [direct assay: PMID 11564880]
- MOB1 (located in nuclear periphery) [high throughput direct assay: PMID 22842922]
- MOB1 (located in spindle pole body) [direct assay: PMID 11434459]
- MOB1 (part of Sid2-Mob1 complex) [direct assay: PMID 9528782]